# bafetinib
Type: synthetic organic

Targets:
ABL proto-oncogene 1, non-receptor tyrosine kinase [ABL1] (inhibitor, inhibition; pIC50 7.6-8.2; human; PMID 17376680, 16105974)
LYN proto-oncogene, Src family tyrosine kinase [LYN] (inhibitor, inhibition; pIC50 8.0; human; PMID 17376680)